A compound

[Properties]
- Formula: C6H7NO3
- Exact mass: 141.0426
- Mol weight: 141.12

[Reactions]
- 6-Hydroxynicotinate + Reduced ferredoxin <=> this compound + Oxidized ferredoxin (R03164, EC 1.3.7.1)
- this compound + 2 H2O <=> 2-Formylglutarate + Ammonia (R07984, EC 3.5.2.18)

[Pathways]
- Nicotinate and nicotinamide metabolism (map00760)
- Microbial metabolism in diverse environments (map01120)

This compound is 6-Oxo-1,4,5,6-tetrahydronicotinate.
KEGG compound C04226
Also called: 1,4,5,6-Tetrahydro-6-oxonicotinate; 1,4,5,6-Tetrahydro-6-oxonicotinic acid

[Cross-references]
- PubChem: 6897
- ChEBI: 16453
- J-GLOBAL: J1.264.107I
